Reaction: 1-18:2(9Z,12Z)-2-lysophosphatidylcholine + (9Z)-octadecenoyl-CoA = Phosphatidylcholine(18:2(9Z,12Z)/18:1(9Z)) + CoA
Not balanced or not checked.

The same reaction in each source database:
- BiGG: Coenzyme A + Phosphatidylcholine(18:2(9Z,12Z)/18:1(9Z)) = Octadecenoyl-CoA (n-C18:1CoA) + 1-18:2(9Z,12Z)-2-lysophosphatidylcholine

Names: 2-lysophosphatidylcholine O-acyl transferase (18:2(9Z,12Z)/18:1(9Z))

Source identifiers: BiGG LPCAT_LNA_OLE_sn2_c
MetaNetX MNXR159282
